Prrc1 (MGI:MGI:1916106)
GO-CAM causal activity model. Organism: Mus musculus.

Annotated activities:
- Prrc1 has identical protein binding; input Prrc1 [physical interaction: PMID 11591653]